Regulon: YhcF regulon
Organism: Lactobacillus brevis ATCC 367
Source: RegPrecise 3
Regulator type: Transcription factor
Size: 3 genes in 1 operons
Method: comparative genomics reconstruction; positions are relative to the first gene's start codon
Biological process: Multidrug resistance; Multidrug efflux
Regulator family: GntR/Others
Regulator locus tag: LVIS_2001
Regulog: YhcF - Lactobacillaceae

Regulated operons:
- yhcF-yhcG-yhcI. Site: AGTGTAATAGTAAAATATAACACT at -39 (score 6.6). Genes: yhcF (LVIS_2001): Transcriptional regulator, GntR family; yhcG (LVIS_2000): ABC-type multidrug transport system, ATPase component; yhcI (LVIS_1999): ABC-type multidrug transport system, permease component.
